Left side:
- butanoate [butyrate]: CHEBI:17968; formula C4H7O2, charge -1; SMILES CCCC(=O)[O-]
- acetyl-CoA [acetyl-CoA(4−)]: CHEBI:57288; formula C23H34N7O17P3S, charge -4; SMILES CC(=O)SCCNC(=O)CCNC(=O)[C@H](O)C(C)(C)COP(=O)([O-])OP(=O)([O-])OC[C@H]1O[C@@H](n2cnc3c(N)ncnc32)[C@H](O)[C@@H]1OP(=O)([O-])[O-]
Right side:
- butanoyl-CoA [butyryl-CoA(4−)]: CHEBI:57371; formula C25H38N7O17P3S, charge -4; SMILES CCCC(=O)SCCNC(=O)CCNC(=O)[C@H](O)C(C)(C)COP(=O)([O-])OP(=O)([O-])OC[C@H]1O[C@@H](n2cnc3c(N)ncnc32)[C@H](O)[C@@H]1OP(=O)([O-])[O-]
- acetate: CHEBI:30089; formula C2H3O2, charge -1; SMILES CC(=O)[O-]
Reaction SMILES (left to right): CCCC(=O)[O-].CC(=O)SCCNC(=O)CCNC(=O)[C@H](O)C(C)(C)COP(=O)([O-])OP(=O)([O-])OC[C@H]1O[C@@H](N2C=NC3=C2N=CN=C3N)[C@H](O)[C@@H]1OP(=O)([O-])[O-]>>CCCC(=O)SCCNC(=O)CCNC(=O)[C@H](O)C(C)(C)COP(=O)([O-])OP(=O)([O-])OC[C@H]1O[C@@H](N2C=NC3=C2N=CN=C3N)[C@H](O)[C@@H]1OP(=O)([O-])[O-].CC(=O)[O-]
Status: approved, chemically balanced.

Enzymes curated in Swiss-Prot (5 proteins, 4 organisms):
- Anaerostipes caccae (strain DSM 14662 / CCUG 47493 / JCM 13470 / NCIMB 13811 / L1-92): ANACAC_01149, Butyryl-CoA:acetate CoA-transferase (B0MC58; physiological direction right-to-left; experimental; PMID:16385128)
- Escherichia coli (strain K12): atoD, Acetate CoA-transferase subunit alpha (P76458; experimental; PMID:1103739); atoA, Acetate CoA-transferase subunit beta (P76459; experimental; PMID:1103739)
- Roseburia hominis (strain DSM 16839 / JCM 17582 / NCIMB 14029 / A2-183): RHOM_13820, Butyryl-CoA:acetate CoA-transferase (G2SYC0; physiological direction right-to-left; experimental; PMID:16385128)
- Syntrophomonas wolfei subsp. wolfei (strain DSM 2245B / Goettingen): Swol_1932, Probable butyrate:acetyl-CoA coenzyme A-transferase (Q0AVM5; physiological direction left-to-right; curator inference; PMID:23468890)

Literature: PMID:16385128, PMID:23468890

These participants make up RHEA:30071: butanoate + acetyl-CoA = butanoyl-CoA + acetate
Cross-references: KEGG R01179; MetaCyc R11-RXN
